Curated chemical-gene interactions, Comparative Toxicogenomics Database (part 18 of 21)
Organism: Homo sapiens

- [manganese chloride results in increased abundance of the compound] which results in decreased expression of TAF7 mRNA (PMID 39836092)
- [[sodium arsenite results in increased abundance of Arsenic] co-treated with [manganese chloride results in increased abundance of the compound]] results in increased expression of TAGLN mRNA (PMID 39836092)
- [[sodium arsenite results in increased abundance of Arsenic] co-treated with [manganese chloride results in increased abundance of the compound]] results in increased expression of TALDO1 mRNA (PMID 39836092)
- [manganese chloride results in increased abundance of the compound] which results in increased expression of TAOK3 mRNA (PMID 39836092)
- [[sodium arsenite results in increased abundance of Arsenic] co-treated with [manganese chloride results in increased abundance of the compound]] results in increased expression of TAOK3 mRNA (PMID 39836092)
- [manganese chloride results in increased abundance of the compound] which results in decreased expression of TASOR mRNA (PMID 39836092)
- [[sodium arsenite results in increased abundance of Arsenic] co-treated with [manganese chloride results in increased abundance of the compound]] results in decreased expression of TASOR mRNA (PMID 39836092)
- [[sodium arsenite results in increased abundance of Arsenic] co-treated with [manganese chloride results in increased abundance of the compound]] results in increased expression of TATDN3 mRNA (PMID 39836092)
- [manganese chloride results in increased abundance of the compound] which results in decreased expression of TBC1D12 mRNA (PMID 39836092)
- [[sodium arsenite results in increased abundance of Arsenic] co-treated with [manganese chloride results in increased abundance of the compound]] results in decreased expression of TBC1D12 mRNA (PMID 39836092)
- [manganese chloride results in increased abundance of the compound] which results in decreased expression of TBC1D13 mRNA (PMID 39836092)
- [[sodium arsenite results in increased abundance of Arsenic] co-treated with [manganese chloride results in increased abundance of the compound]] results in increased expression of TBC1D14 mRNA (PMID 39836092)
- [[sodium arsenite results in increased abundance of Arsenic] co-treated with [manganese chloride results in increased abundance of the compound]] results in decreased expression of TBC1D19 mRNA (PMID 39836092)
- [[sodium arsenite results in increased abundance of Arsenic] co-treated with [manganese chloride results in increased abundance of the compound]] results in decreased expression of TBC1D2 mRNA (PMID 39836092)
- [manganese chloride results in increased abundance of the compound] which results in increased expression of TBC1D23 mRNA (PMID 39836092)
- [[sodium arsenite results in increased abundance of Arsenic] co-treated with [manganese chloride results in increased abundance of the compound]] results in increased expression of TBC1D23 mRNA (PMID 39836092)
- [manganese chloride results in increased abundance of the compound] which results in increased expression of TBC1D24 mRNA (PMID 39836092)
- [[sodium arsenite results in increased abundance of Arsenic] co-treated with [manganese chloride results in increased abundance of the compound]] results in increased expression of TBC1D24 mRNA (PMID 39836092)
- [manganese chloride results in increased abundance of the compound] which results in decreased expression of TBC1D3 mRNA (PMID 39836092)
- [[sodium arsenite results in increased abundance of Arsenic] co-treated with [manganese chloride results in increased abundance of the compound]] results in decreased expression of TBC1D4 mRNA (PMID 39836092)
- [[sodium arsenite results in increased abundance of Arsenic] co-treated with [manganese chloride results in increased abundance of the compound]] results in decreased expression of TBC1D7 mRNA (PMID 39836092)
- [[sodium arsenite results in increased abundance of Arsenic] co-treated with [manganese chloride results in increased abundance of the compound]] results in decreased expression of TBC1D9B mRNA (PMID 39836092)
- [[sodium arsenite results in increased abundance of Arsenic] co-treated with [manganese chloride results in increased abundance of the compound]] results in increased expression of TBCA mRNA (PMID 39836092)
- [[sodium arsenite results in increased abundance of Arsenic] co-treated with [manganese chloride results in increased abundance of the compound]] results in increased expression of TBCE mRNA (PMID 39836092)
- [[sodium arsenite results in increased abundance of Arsenic] co-treated with [manganese chloride results in increased abundance of the compound]] results in increased expression of TBK1 mRNA (PMID 39836092)
- [[sodium arsenite results in increased abundance of Arsenic] co-treated with [manganese chloride results in increased abundance of the compound]] results in decreased expression of TBL1XR1 mRNA (PMID 39836092)
- [manganese chloride results in increased abundance of the compound] which results in increased expression of TBPL1 mRNA (PMID 39836092)
- [[sodium arsenite results in increased abundance of Arsenic] co-treated with [manganese chloride results in increased abundance of the compound]] results in increased expression of TBPL1 mRNA (PMID 39836092)
- [[sodium arsenite results in increased abundance of Arsenic] co-treated with [manganese chloride results in increased abundance of the compound]] results in increased expression of TBX2 mRNA (PMID 39836092)
- [manganese chloride results in increased abundance of the compound] which results in increased expression of TCAIM mRNA (PMID 39836092)
- [manganese chloride results in increased abundance of the compound] which results in increased expression of TCEAL8 mRNA (PMID 39836092)
- [[sodium arsenite results in increased abundance of Arsenic] co-treated with [manganese chloride results in increased abundance of the compound]] results in decreased expression of TCF19 mRNA (PMID 39836092)
- [manganese chloride results in increased abundance of the compound] which results in decreased expression of TCF25 mRNA (PMID 39836092)
- [[sodium arsenite results in increased abundance of Arsenic] co-treated with [manganese chloride results in increased abundance of the compound]] results in decreased expression of TCF25 mRNA (PMID 39836092)
- [[sodium arsenite results in increased abundance of Arsenic] co-treated with [manganese chloride results in increased abundance of the compound]] results in decreased expression of TCF4 mRNA (PMID 39836092)
- [[sodium arsenite results in increased abundance of Arsenic] co-treated with [manganese chloride results in increased abundance of the compound]] results in decreased expression of TCF7L1 mRNA (PMID 39836092)
- [manganese chloride results in increased abundance of the compound] which results in increased expression of TCIRG1 mRNA (PMID 39836092)
- [[sodium arsenite results in increased abundance of Arsenic] co-treated with [manganese chloride results in increased abundance of the compound]] results in increased expression of TDG mRNA (PMID 39836092)
- [manganese chloride results in increased abundance of the compound] which results in increased expression of TDP1 mRNA (PMID 39836092)
- [[sodium arsenite results in increased abundance of Arsenic] co-treated with [manganese chloride results in increased abundance of the compound]] results in decreased expression of TDRD3 mRNA (PMID 39836092)
- [manganese chloride results in increased abundance of the compound] which results in increased expression of TDRD7 mRNA (PMID 39836092)
- [[sodium arsenite results in increased abundance of Arsenic] co-treated with [manganese chloride results in increased abundance of the compound]] results in increased expression of TDRD7 mRNA (PMID 39836092)
- [manganese chloride results in increased abundance of the compound] which results in increased expression of TDRP mRNA (PMID 39836092)
- [[sodium arsenite results in increased abundance of Arsenic] co-treated with [manganese chloride results in increased abundance of the compound]] results in increased expression of TDRP mRNA (PMID 39836092)
- [[sodium arsenite results in increased abundance of Arsenic] co-treated with [manganese chloride results in increased abundance of the compound]] results in decreased expression of TEDC1 mRNA (PMID 39836092)
- [[sodium arsenite results in increased abundance of Arsenic] co-treated with [manganese chloride results in increased abundance of the compound]] results in decreased expression of TENM2 mRNA (PMID 39836092)
- [[sodium arsenite results in increased abundance of Arsenic] co-treated with [manganese chloride results in increased abundance of the compound]] results in decreased expression of TENM3 mRNA (PMID 39836092)
- [manganese chloride results in increased abundance of the compound] which results in decreased expression of TET1 mRNA (PMID 39836092)
- [[sodium arsenite results in increased abundance of Arsenic] co-treated with [manganese chloride results in increased abundance of the compound]] results in decreased expression of TET1 mRNA (PMID 39836092)
- [Aluminum binds to TF protein] which results in decreased uptake of the compound (PMID 8782865)
- [the compound binds to TF protein] which results in decreased uptake of the compound (PMID 8782865)
- TF protein binds to the compound (PMID 18546093)
- [[sodium arsenite results in increased abundance of Arsenic] co-treated with [manganese chloride results in increased abundance of the compound]] results in increased expression of TFAP4 mRNA (PMID 39836092)
- [manganese chloride results in increased abundance of the compound] which results in increased expression of TFB1M mRNA (PMID 39836092)
- [manganese chloride results in increased abundance of the compound] which results in increased expression of TFB2M mRNA (PMID 39836092)
- [[sodium arsenite results in increased abundance of Arsenic] co-treated with [manganese chloride results in increased abundance of the compound]] results in increased expression of TFPI2 mRNA (PMID 39836092)
- [manganese chloride results in increased abundance of the compound] which results in increased expression of TFRC mRNA (PMID 39836092)
- [[sodium arsenite results in increased abundance of Arsenic] co-treated with [manganese chloride results in increased abundance of the compound]] results in increased expression of TFRC mRNA (PMID 39836092)
- [manganese chloride results in increased abundance of the compound] which results in decreased expression of TGFB1 mRNA (PMID 39836092)
- [[sodium arsenite results in increased abundance of Arsenic] co-treated with [manganese chloride results in increased abundance of the compound]] results in increased expression of TGIF2 mRNA (PMID 39836092)
- [[sodium arsenite results in increased abundance of Arsenic] co-treated with [manganese chloride results in increased abundance of the compound]] results in increased expression of TGM2 mRNA (PMID 39836092)
- [[sodium arsenite results in increased abundance of Arsenic] co-treated with [manganese chloride results in increased abundance of the compound]] results in decreased expression of THBS3 mRNA (PMID 39836092)
- [[sodium arsenite results in increased abundance of Arsenic] co-treated with [manganese chloride results in increased abundance of the compound]] results in decreased expression of THUMPD3-AS1 mRNA (PMID 39836092)
- [[sodium arsenite results in increased abundance of Arsenic] co-treated with [manganese chloride results in increased abundance of the compound]] results in decreased expression of TIA1 mRNA (PMID 39836092)
- [[sodium arsenite results in increased abundance of Arsenic] co-treated with [manganese chloride results in increased abundance of the compound]] results in decreased expression of TIAL1 mRNA (PMID 39836092)
- [[sodium arsenite results in increased abundance of Arsenic] co-treated with [manganese chloride results in increased abundance of the compound]] results in decreased expression of TIAM2 mRNA (PMID 39836092)
- [[sodium arsenite results in increased abundance of Arsenic] co-treated with [manganese chloride results in increased abundance of the compound]] results in increased expression of TIGAR mRNA (PMID 39836092)
- [[sodium arsenite results in increased abundance of Arsenic] co-treated with [manganese chloride results in increased abundance of the compound]] results in decreased expression of TIMELESS mRNA (PMID 39836092)
- [[sodium arsenite results in increased abundance of Arsenic] co-treated with [manganese chloride results in increased abundance of the compound]] results in increased expression of TIMM17A mRNA (PMID 39836092)
- [manganese chloride results in increased abundance of the compound] which results in increased expression of TIMM29 mRNA (PMID 39836092)
- [[sodium arsenite results in increased abundance of Arsenic] co-treated with [manganese chloride results in increased abundance of the compound]] results in increased expression of TIMM29 mRNA (PMID 39836092)
- [[sodium arsenite results in increased abundance of Arsenic] co-treated with [manganese chloride results in increased abundance of the compound]] results in increased expression of TIMM44 mRNA (PMID 39836092)
- [[sodium arsenite results in increased abundance of Arsenic] co-treated with [manganese chloride results in increased abundance of the compound]] results in increased expression of TIMP1 mRNA (PMID 39836092)
- [[sodium arsenite results in increased abundance of Arsenic] co-treated with [manganese chloride results in increased abundance of the compound]] results in decreased expression of TIPARP mRNA (PMID 39836092)
- [manganese chloride results in increased abundance of the compound] which results in increased expression of TIPIN mRNA (PMID 39836092)
- [[sodium arsenite results in increased abundance of Arsenic] co-treated with [manganese chloride results in increased abundance of the compound]] results in increased expression of TIPIN mRNA (PMID 39836092)
- [manganese chloride results in increased abundance of the compound] which results in increased expression of TIPRL mRNA (PMID 39836092)
- [[sodium arsenite results in increased abundance of Arsenic] co-treated with [manganese chloride results in increased abundance of the compound]] results in increased expression of TIPRL mRNA (PMID 39836092)
- [[sodium arsenite results in increased abundance of Arsenic] co-treated with [manganese chloride results in increased abundance of the compound]] results in decreased expression of TK1 mRNA (PMID 39836092)
- [[sodium arsenite results in increased abundance of Arsenic] co-treated with [manganese chloride results in increased abundance of the compound]] results in decreased expression of TKFC mRNA (PMID 39836092)
- [[sodium arsenite results in increased abundance of Arsenic] co-treated with [manganese chloride results in increased abundance of the compound]] results in increased expression of TKT mRNA (PMID 39836092)
- [[sodium arsenite results in increased abundance of Arsenic] co-treated with [manganese chloride results in increased abundance of the compound]] results in decreased expression of TLE4 mRNA (PMID 39836092)
- [[sodium arsenite results in increased abundance of Arsenic] co-treated with [manganese chloride results in increased abundance of the compound]] results in decreased expression of TLL1 mRNA (PMID 39836092)
- [[sodium arsenite results in increased abundance of Arsenic] co-treated with [manganese chloride results in increased abundance of the compound]] results in increased expression of TLR3 mRNA (PMID 39836092)
- [[sodium arsenite results in increased abundance of Arsenic] co-treated with [manganese chloride results in increased abundance of the compound]] results in decreased expression of TM4SF1 mRNA (PMID 39836092)
- [[sodium arsenite results in increased abundance of Arsenic] co-treated with [manganese chloride results in increased abundance of the compound]] results in decreased expression of TM7SF3 mRNA (PMID 39836092)
- [[sodium arsenite results in increased abundance of Arsenic] co-treated with [manganese chloride results in increased abundance of the compound]] results in increased expression of TMCO1 mRNA (PMID 39836092)
- [[sodium arsenite results in increased abundance of Arsenic] co-treated with [manganese chloride results in increased abundance of the compound]] results in increased expression of TMED5 mRNA (PMID 39836092)
- [[sodium arsenite results in increased abundance of Arsenic] co-treated with [manganese chloride results in increased abundance of the compound]] results in decreased expression of TMEFF2 mRNA (PMID 39836092)
- [[sodium arsenite results in increased abundance of Arsenic] co-treated with [manganese chloride results in increased abundance of the compound]] results in decreased expression of TMEM106B mRNA (PMID 39836092)
- [[sodium arsenite results in increased abundance of Arsenic] co-treated with [manganese chloride results in increased abundance of the compound]] results in decreased expression of TMEM106C mRNA (PMID 39836092)
- [[sodium arsenite results in increased abundance of Arsenic] co-treated with [manganese chloride results in increased abundance of the compound]] results in increased expression of TMEM115 mRNA (PMID 39836092)
- [[sodium arsenite results in increased abundance of Arsenic] co-treated with [manganese chloride results in increased abundance of the compound]] results in decreased expression of TMEM135 mRNA (PMID 39836092)
- [[sodium arsenite results in increased abundance of Arsenic] co-treated with [manganese chloride results in increased abundance of the compound]] results in decreased expression of TMEM14A mRNA (PMID 39836092)
- [manganese chloride results in increased abundance of the compound] which results in decreased expression of TMEM150A mRNA (PMID 39836092)
- [[sodium arsenite results in increased abundance of Arsenic] co-treated with [manganese chloride results in increased abundance of the compound]] results in decreased expression of TMEM150A mRNA (PMID 39836092)
- [[sodium arsenite results in increased abundance of Arsenic] co-treated with [manganese chloride results in increased abundance of the compound]] results in increased expression of TMEM161A mRNA (PMID 39836092)
- [manganese chloride results in increased abundance of the compound] which results in decreased expression of TMEM167A mRNA (PMID 39836092)
- [manganese chloride results in increased abundance of the compound] which results in increased expression of TMEM177 mRNA (PMID 39836092)
- [[sodium arsenite results in increased abundance of Arsenic] co-treated with [manganese chloride results in increased abundance of the compound]] results in increased expression of TMEM192 mRNA (PMID 39836092)
- [manganese chloride results in increased abundance of the compound] which results in increased expression of TMEM200A mRNA (PMID 39836092)
- [[sodium arsenite results in increased abundance of Arsenic] co-treated with [manganese chloride results in increased abundance of the compound]] results in increased expression of TMEM200A mRNA (PMID 39836092)
- [manganese chloride results in increased abundance of the compound] which results in increased expression of TMEM201 mRNA (PMID 39836092)
- [[sodium arsenite results in increased abundance of Arsenic] co-treated with [manganese chloride results in increased abundance of the compound]] results in increased expression of TMEM201 mRNA (PMID 39836092)
- [manganese chloride results in increased abundance of the compound] which results in increased expression of TMEM205 mRNA (PMID 39836092)
- [[sodium arsenite results in increased abundance of Arsenic] co-treated with [manganese chloride results in increased abundance of the compound]] results in increased expression of TMEM205 mRNA (PMID 39836092)
- [[sodium arsenite results in increased abundance of Arsenic] co-treated with [manganese chloride results in increased abundance of the compound]] results in decreased expression of TMEM214 mRNA (PMID 39836092)
- [manganese chloride results in increased abundance of the compound] which results in increased expression of TMEM231 mRNA (PMID 39836092)
- [manganese chloride results in increased abundance of the compound] which results in decreased expression of TMEM234 mRNA (PMID 39836092)
- [[sodium arsenite results in increased abundance of Arsenic] co-treated with [manganese chloride results in increased abundance of the compound]] results in decreased expression of TMEM234 mRNA (PMID 39836092)
- [manganese chloride results in increased abundance of the compound] which results in decreased expression of TMEM245 mRNA (PMID 39836092)
- [manganese chloride results in increased abundance of the compound] which results in decreased expression of TMEM25 mRNA (PMID 39836092)
- [[sodium arsenite results in increased abundance of Arsenic] co-treated with [manganese chloride results in increased abundance of the compound]] results in decreased expression of TMEM25 mRNA (PMID 39836092)
- [manganese chloride results in increased abundance of the compound] which results in increased expression of TMEM33 mRNA (PMID 39836092)
- [[sodium arsenite results in increased abundance of Arsenic] co-treated with [manganese chloride results in increased abundance of the compound]] results in increased expression of TMEM33 mRNA (PMID 39836092)
- [manganese chloride results in increased abundance of the compound] which results in decreased expression of TMEM37 mRNA (PMID 39836092)
- [[sodium arsenite results in increased abundance of Arsenic] co-treated with [manganese chloride results in increased abundance of the compound]] results in decreased expression of TMEM37 mRNA (PMID 39836092)
- [[sodium arsenite results in increased abundance of Arsenic] co-treated with [manganese chloride results in increased abundance of the compound]] results in increased expression of TMEM38B mRNA (PMID 39836092)
- [manganese chloride results in increased abundance of the compound] which results in increased expression of TMEM41A mRNA (PMID 39836092)
- [[sodium arsenite results in increased abundance of Arsenic] co-treated with [manganese chloride results in increased abundance of the compound]] results in increased expression of TMEM41A mRNA (PMID 39836092)
- [[sodium arsenite results in increased abundance of Arsenic] co-treated with [manganese chloride results in increased abundance of the compound]] results in increased expression of TMEM41B mRNA (PMID 39836092)
- [[sodium arsenite results in increased abundance of Arsenic] co-treated with [manganese chloride results in increased abundance of the compound]] results in decreased expression of TMEM50B mRNA (PMID 39836092)
- [manganese chloride results in increased abundance of the compound] which results in decreased expression of TMEM63A mRNA (PMID 39836092)
- [[sodium arsenite results in increased abundance of Arsenic] co-treated with [manganese chloride results in increased abundance of the compound]] results in decreased expression of TMEM63A mRNA (PMID 39836092)
- [manganese chloride results in increased abundance of the compound] which results in increased expression of TMEM68 mRNA (PMID 39836092)
- [[sodium arsenite results in increased abundance of Arsenic] co-treated with [manganese chloride results in increased abundance of the compound]] results in increased expression of TMEM68 mRNA (PMID 39836092)
- [[sodium arsenite results in increased abundance of Arsenic] co-treated with [manganese chloride results in increased abundance of the compound]] results in increased expression of TMEM79 mRNA (PMID 39836092)
- [[sodium arsenite results in increased abundance of Arsenic] co-treated with [manganese chloride results in increased abundance of the compound]] results in increased expression of TMEM9 mRNA (PMID 39836092)
- [manganese chloride results in increased abundance of the compound] which results in increased expression of TMX1 mRNA (PMID 39836092)
- Acetylcysteine inhibits the reaction [[manganese chloride results in increased abundance of the compound] which results in increased secretion of TNF protein] (PMID 34310962)
- alpha-Tocopherol inhibits the reaction [[manganese chloride results in increased abundance of the compound] which results in increased secretion of TNF protein] (PMID 34310962)
- [manganese chloride results in increased abundance of the compound] which results in increased secretion of TNF protein (PMID 34310962)
- [[sodium arsenite results in increased abundance of Arsenic] co-treated with [manganese chloride results in increased abundance of the compound]] results in increased expression of TNFAIP3 mRNA (PMID 39836092)
- [[sodium arsenite results in increased abundance of Arsenic] co-treated with [manganese chloride results in increased abundance of the compound]] results in increased expression of TNFAIP8L1 mRNA (PMID 39836092)
- [[sodium arsenite results in increased abundance of Arsenic] co-treated with [manganese chloride results in increased abundance of the compound]] results in increased expression of TNFRSF10B mRNA (PMID 39836092)
- [[sodium arsenite results in increased abundance of Arsenic] co-treated with [manganese chloride results in increased abundance of the compound]] results in increased expression of TNFRSF10D mRNA (PMID 39836092)
- [manganese chloride results in increased abundance of the compound] which results in increased expression of TNFRSF18 mRNA (PMID 39836092)
- [[sodium arsenite results in increased abundance of Arsenic] co-treated with [manganese chloride results in increased abundance of the compound]] results in increased expression of TNFRSF18 mRNA (PMID 39836092)
- [[sodium arsenite results in increased abundance of Arsenic] co-treated with [manganese chloride results in increased abundance of the compound]] results in decreased expression of TNFRSF19 mRNA (PMID 39836092)
- [[sodium arsenite results in increased abundance of Arsenic] co-treated with [manganese chloride results in increased abundance of the compound]] results in increased expression of TNFRSF9 mRNA (PMID 39836092)
- [[sodium arsenite results in increased abundance of Arsenic] co-treated with [manganese chloride results in increased abundance of the compound]] results in increased expression of TNIP1 mRNA (PMID 39836092)
- [manganese chloride results in increased abundance of the compound] which results in decreased expression of TNS3 mRNA (PMID 39836092)
- [[sodium arsenite results in increased abundance of Arsenic] co-treated with [manganese chloride results in increased abundance of the compound]] results in decreased expression of TNS3 mRNA (PMID 39836092)
- [manganese chloride results in increased abundance of the compound] which results in decreased expression of TOE1 mRNA (PMID 39836092)
- [[sodium arsenite results in increased abundance of Arsenic] co-treated with [manganese chloride results in increased abundance of the compound]] results in increased expression of TOLLIP mRNA (PMID 39836092)
- [[sodium arsenite results in increased abundance of Arsenic] co-treated with [manganese chloride results in increased abundance of the compound]] results in increased expression of TOM1L1 mRNA (PMID 39836092)
- [manganese chloride results in increased abundance of the compound] which results in decreased expression of TOM1L2 mRNA (PMID 39836092)
- [manganese chloride results in increased abundance of the compound] which results in increased expression of TOMM20 mRNA (PMID 39836092)
- [[sodium arsenite results in increased abundance of Arsenic] co-treated with [manganese chloride results in increased abundance of the compound]] results in increased expression of TOMM20 mRNA (PMID 39836092)
- [[sodium arsenite results in increased abundance of Arsenic] co-treated with [manganese chloride results in increased abundance of the compound]] results in increased expression of TOMM22 mRNA (PMID 39836092)
- [manganese chloride results in increased abundance of the compound] which results in increased expression of TOMM34 mRNA (PMID 39836092)
- [[sodium arsenite results in increased abundance of Arsenic] co-treated with [manganese chloride results in increased abundance of the compound]] results in increased expression of TOMM40 mRNA (PMID 39836092)
- [[sodium arsenite results in increased abundance of Arsenic] co-treated with [manganese chloride results in increased abundance of the compound]] results in increased expression of TOMM5 mRNA (PMID 39836092)
- [[sodium arsenite results in increased abundance of Arsenic] co-treated with [manganese chloride results in increased abundance of the compound]] results in increased expression of TOMM70 mRNA (PMID 39836092)
- [manganese chloride results in increased abundance of the compound] which results in increased expression of TOPORS mRNA (PMID 39836092)
- [[sodium arsenite results in increased abundance of Arsenic] co-treated with [manganese chloride results in increased abundance of the compound]] results in increased expression of TOPORS mRNA (PMID 39836092)
- [[sodium arsenite results in increased abundance of Arsenic] co-treated with [manganese chloride results in increased abundance of the compound]] results in increased expression of TOR1A mRNA (PMID 39836092)
- [manganese chloride results in increased abundance of the compound] which results in increased expression of TOR1B mRNA (PMID 39836092)
- [[sodium arsenite results in increased abundance of Arsenic] co-treated with [manganese chloride results in increased abundance of the compound]] results in increased expression of TOR1B mRNA (PMID 39836092)
- [[sodium arsenite results in increased abundance of Arsenic] co-treated with [manganese chloride results in increased abundance of the compound]] results in increased expression of TOR4A mRNA (PMID 39836092)
- [[sodium arsenite results in increased abundance of Arsenic] co-treated with [manganese chloride results in increased abundance of the compound]] results in increased expression of TOX mRNA (PMID 39836092)

Compound: Manganese (MeSH D008345)
